Reaction: a dolichyl beta-D-mannosyl phosphate (MNXM733599) [side 1] = a dolichyl beta-D-mannosyl phosphate (MNXM733599) [side 2]
Mass and charge balanced. Transport between compartments.

The same reaction in each source database:
- MetaCyc: a dolichyl beta-D-mannosyl phosphate [inside] => a dolichyl beta-D-mannosyl phosphate [outside]
- ModelSEED: CPD-171 [inside] = CPD-171 [outside]

Names: TR_met464_c_r

Source identifiers: MetaCyc RXN-16594, ModelSEED rxn32904
MetaNetX MNXR120222
